MntR regulon
Paenibacillus sp. JDR-2, RegPrecise 3

Biological process: Manganese homeostasis
Effector: Manganese ion, (Mn2+)
Regulator family: DtxR
Regulator locus tag: Pjdr2_2278
Regulog: MntR - Bacillales
Regulator type: Transcription factor
Regulation mode: repressor (activator)
Size: 4 genes in 1 operons
Method: comparative genomics reconstruction; positions are relative to the first gene's start codon

Regulated operons:
Operon mntA-mntB-mntC-mntD
  Site: AATGTTGCATCAGAGAAACATT at -109 (score 5.5)
  mntA (Pjdr2_4868): Manganase ABC transporter (binding protein)
  mntB (Pjdr2_4867): Manganese ABC transporter (ATP-binding protein)
  mntC (Pjdr2_4866): Manganese ABC transporter (permease)
  mntD (Pjdr2_4865): Manganese ABC transporter (permease)
